MNXR165586: glucosylceramidase

Reaction: D-glucose (MNXM1364061) + an N-acylsphing-4-enine (MNXM1364138) = a beta-D-glucosyl-(1<->1')-N-acylsphing-4-enine (MNXM1371166) + H2O (WATER)
Not balanced or not checked.
EC numbers: 3.2.1.45 (glucosylceramidase)

The same reaction in each source database:
- Rhea 13269: a beta-D-glucosyl-(1<->1')-N-acylsphing-4-enine + H2O = an N-acylsphing-4-enine + D-glucose
